The absence of sHdrR or SoxR on central metabolic pathways in H
In Hyphomicrobium denitrificans Two Related Sulfane‐Sulfur Responsive Transcriptional Repressors Regulate Thiosulfate Oxidation and Have a Deep Impact on Nitrate Respiration and Anaerobic Biosyntheses. Jingjing Li, et al. Mol Microbiol. 2025 Jun 26;124(3). PMC12423496, F6

Effects of the absence of sHdrR or SoxR on central metabolic pathways in H. denitrificans XT. Proteins whose genes showed increased (> 2‐fold) transcript abundance either in H. denitrificans strain ΔtsdA ΔshdrR or in strain ΔtsdA ΔsoxR or in both when compared to the H. denitrificans ΔtsdA reference strain in the absence of thiosulfate are printed in red. Proteins whose genes showed decreased (< 0.5‐fold) transcript abundance in either of the strains are printed in blue. Black letters indicate that significant changes in transcript abundance were not observed. (a) Dissimilatory oxidative and assimilatory reductive sulfur metabolism. (b) Electron delivery pathways to respiratory electron acceptors (c) Iron acquisition by heme degradation and iron release (d) Oxygen‐dependent and oxygen‐independent ubiquinone biosynthesis. In E. coli, ubiquinone biosynthesis starts from 4‐hydroxybenzoate, that is produced from chorismate (Abby et al. 2020), a step catalyzed by chorismate‐pyruvate lyase (UbiC) (Pelosi et al. 2016). We are currently unable to explain how 4‐hydroxybenzoic acid is synthesized in H. denitrificans and whether it is a mandatory precursor at all. H. denitrificans does not encode either a UbiC homolog or a homolog of XanB2, an unrelated chorismatase that fills the role of UbiC in Xanthomonas campestris (Zhou et al. 2013). In addition, it has been reported that alphaproteobacterial UbiA can accept p‐amino‐benzoic acid as a substrate for prenylation (Xie et al. 2015; Degli Esposti 2017). (e) (Proposed) pathways of PQQ synthesis in the absence or presence of oxygen
